# TPP regulon

Organism: Xanthomonas axonopodis pv. citri str. 306
Source: RegPrecise 3
Regulator type: RNA regulatory element
Size: 1 genes in 1 operons
Method: comparative genomics reconstruction; positions are relative to the first gene's start codon

Regulated operons:
Operon thiC
  Element: GCCGCCGAAGTGGGG... at -190 (score 59.9)
  thiC (XAC3447): Thiamin biosynthesis protein ThiC

Biological process: Thiamine biosynthesis
Effector: Thiamine pyrophosphate
Regulator family: RF00059
Regulog: TPP - Xanthomonadales
